RRP8 (ribosomal RNA processing 8, methyltransferase, homolog (yeast))
Signalling relations curated in SPIKE. Organism: Homo sapiens.

Member of: eNoSC (complex)
Interacts with: SUV39H1 (IP) [PMID 18485871]; SIRT1 (IP) [PMID 18485871]